Reaction catalysed:
- 3-hydroxybenzyl alcohol + NADP(+) = 3-hydroxybenzaldehyde + NADPH + H(+)
Rhea reactions: 3-hydroxybenzyl alcohol + NADP(+) = 3-hydroxybenzaldehyde + NADPH + H(+) (RHEA:22340)

This is EC 1.1.1.97, 3-hydroxybenzyl-alcohol dehydrogenase.
Other names: m-hydroxybenzyl alcohol dehydrogenase
Class: Oxidoreductases (EC 1.-.-.-) > Acting on the CH-OH group of donors (EC 1.1.-.-) > With NAD(+) or NADP(+) as acceptor (EC 1.1.1.-)
